# gpcr
Organism: Homo sapiens
Source: ICELLNET, functional category of intercellular communication
Parent category: receptor

Members (4):
APLNR, AVPR1A, AVPR1B, AVPR2